Type: protein
Organism: Homo sapiens

Curated causal relations that act on it:
- MMP14 (Matrix metalloproteinase-14) destabilizes [this protein] by cleavage.
  Evidence (PMID 22632802; Homo sapiens, HEK-293 cell): Here we show that MT1-MMP forms a complex with FGFR2 and [this protein] in osteoblasts and proteolytically inactivates [this protein] Western blotting using antibodies against ectodomain of [this protein] detected a fragment (around 26 kDa) of [this protein] in the conditioned culture medium from cells cotransfected with wild-type MT1-MMP, but not in that with catalytic activity-dead MT1-MMP (Figure 6A, top).

Regulated entity: ADAM9
Identifier: Q13443
Protein name: Disintegrin and metalloproteinase domain-containing protein 9